Organism: Homo sapiens
Source: DisGeNet, disease

Members (3):
- ATIC, LCA5, RPE65

Category: Blindness both eyes NOS (disorder)